2-(2-aminoethyl)pyridine
Homo sapiens, Comparative Toxicogenomics Database, MeSH C006183

Interactions in context:
- [Copper binds to Isatin binds to 2-(2-aminoethyl)pyridine] which results in increased cleavage of CASP3 protein (PMID 17327230)
- [Copper binds to Isatin binds to 2-(2-aminoethyl)pyridine] which results in increased cleavage of CASP9 protein (PMID 17327230)
- [Copper binds to Isatin binds to 2-(2-aminoethyl)pyridine] which results in increased expression of CDKN1A protein (PMID 17327230)
- [Copper binds to Isatin binds to 2-(2-aminoethyl)pyridine] which affects the localization of CYCS protein (PMID 17327230)
- SOD1 protein results in decreased susceptibility to [Copper binds to Isatin binds to 2-(2-aminoethyl)pyridine] (PMID 17327230)
- [Copper binds to Isatin binds to 2-(2-aminoethyl)pyridine] which results in increased expression of TP53 protein (PMID 17327230)
